Relations of Homo sapiens GPAM in Comparative Toxicogenomics Database, through Pathway Commons
This database curates links between chemicals and genes. Its gene-to-gene pairs are inferred by rule, often only because both genes are linked to the same chemical, so the cited papers may not show a direct effect.

GPAM has its expression controlled by INS [PMID 28628672]; MIR192 [PMID 28483554].
GPAM is affected by 17beta-estradiol [PMID 20106945]; 2,3,7,8-tetrachlorodibenzodioxine [PMID 21570461, 22298810, 22808131, 28213091, 30096437]; 2-methylcholine [PMID 21179406]; 3-isobutyl-1-methyl-7H-xanthine [PMID 28628672]; Bisphenol B [PMID 34186270]; FR900359 [PMID 37730182]; GW 6471 [PMID 33508418]; N(alpha)-methyl-L-tryptophan [PMID 31054353]; O-methyleugenol [PMID 32234424]; Rosiglitazone [PMID 19201733, 35337807]; acadesine [PMID 33508418]; aflatoxin B1 [PMID 22100608, 27153756]; all-trans-retinoic acid [PMID 33167477]; atrazine [PMID 22378314]; benzo[a]pyrene [PMID 19770486, 22228805, 26238291, 27901495, 32234424]; benzo[a]pyrene diol epoxide I [PMID 20382639, 26238291]; birabresib [PMID 35486664]; bisphenol A [PMID 21932408, 25594700, 25619500, 28483554, 28796629, 30816183 and 6 more]; bisphenol F [PMID 34186270]; caffeine [PMID 35688186]; copper(II) sulfate [PMID 19549813]; coumarin [PMID 35688186]; crocidolite asbestos [PMID 24160326]; cyclosporin A [PMID 20106945, 21632981, 25562108, 27989131]; dexamethasone [PMID 25047013, 28628672].
GPAM is affected by dibutyl phthalate [PMID 33508418]; entacapone [PMID 29688484]; ethanol [PMID 23378141]; exendin-4 [PMID 30253173]; fulvestrant [PMID 31601247]; hydrogen peroxide [PMID 21179406]; indometacin [PMID 28628672]; methotrexate [PMID 17400583]; nickel atom [PMID 24768652, 25583101]; obeticholic acid [PMID 27939613]; oleic acid [PMID 33508418]; paracetamol [PMID 21420995, 25704631, 29067470]; perfluorobutanesulfonic acid [PMID 35337807]; perfluorobutyric acid [PMID 35337807]; perfluorodecanoic acid [PMID 35337807]; perfluorododecanoic acid [PMID 35337807]; perfluorohexanoic acid [PMID 35337807]; perfluorooctane-1-sulfonic acid [PMID 32588087]; perfluorooctanesulfonamide [PMID 35337807]; perfluoropentanoic acid [PMID 35337807]; perfluoroundecanoic acid [PMID 35337807]; quercetin [PMID 21632981]; sodium arsenite [PMID 22700541, 25825268, 29301061]; sulfluramid [PMID 35337807]; sunitinib [PMID 31533062].
GPAM is affected by testosterone [PMID 33359661]; troglitazone [PMID 9452481, 25572481]; urethane [PMID 28818685]; valproic acid [PMID 17292431, 23179753, 25979313, 29501571].